Organism: Flavobacterium psychrophilum (strain ATCC 49511 / DSM 21280 / CIP 103535 / JIP02/86)

Member: Thymidylate synthase, gene thyA (FP0333), UniProt A6GWH3, EC 2.1.1.45
  dUMP + (6R)-5,10-methylene-5,6,7,8-tetrahydrofolate = 7,8-dihydrofolate + dTMP [RHEA:12104]
  Location: Cytoplasm
  Evidence for the pathway: by sequence model

Pathway: dTTP biosynthesis (pyrimidine metabolism) in Flavobacterium psychrophilum (strain ATCC 49511 / DSM 21280 / CIP 103535 / JIP02/86).
